Possible Homo sapiens genes, matched automatically to the figure's text: KPNB1, ATXN3, CALML3, CSRP3, COTL1, MLIP, AK6, ATP8A2, WDTC1

Caption: Schematic overview of the proposed ataxin-3 degrading pathway mediated by KPNB1 and CLPP. a KPNB1 overexpression activates mitochondrial protease CLPP, leading to the degradation and reduction of ataxin-3 protein levels. Likewise, overexpression of CLPP has a comparable effect on ataxin-3 protein levels. Cleavage of peptides by the protease component of the Clp complex is an ATP-dependent process []. b KPNB1 knockdown and pharmacological inhibition as well as CLPP knockdown prevent ataxin-3 degradation via the proposed pathway. OE overexpression, KD knockdown, Inh. inhibition
Paper: KPNB1 modulates the Machado–Joseph disease protein ataxin-3 through activation of the mitochondrial protease CLPP. Mahkameh Abeditashi, et al. Cell Mol Life Sci. 2022;79(8):401. PMC9259533, F9
Pathway figure: KPNB1 modulates the Machado–Joseph disease protein ataxin-3 through activation of the mitochondrial protease CLPP
